Protein: Bnip3 (BCL2/adenovirus E1B interacting protein 3)
Organism: Mus musculus
Source: PhosphoSitePlus regulatory sites
Protein type: Membrane protein, integral; Mitochondrial
UniProt: O55003

Modified sites with a known effect (1):
- T181 phosphorylation: IYIGRRLtTSTSTF_ | domain BNIP3 | function: molecular association, regulation; intracellular localization | protein binding: 14-3-3 beta (induced) | PMID 34824192
